Glycolate biosynthesis in Pseudomonas putida (Arthrobacter siderocapsulatus)

Class: Organic acid metabolism

Sub-pathway: glycolate from 2-phosphoglycolate
Step 1 of 1: Probable phosphoglycolate phosphatase, gene gph, UniProt P42509, EC 3.1.3.18
  2-phosphoglycolate + H2O = glycolate + phosphate [RHEA:14369]
  Cofactors: Mg(2+)
